Organism: Bos taurus
Type: enzyme
General function: Inorganic ion transport and metabolism

Associated metabolites:
Sulfate

Protein: LOC782657 protein (gene LOC782657, UniProt A8R4B3, BMDBP01346)